Curated chemical-gene interactions, Comparative Toxicogenomics Database
Organism: Xenopus laevis

Interactions in context:
- the compound inhibits the reaction [[6-fluorotestosterone co-treated with Norgestrel] binds to and results in increased activity of AR.L protein] (PMID 33049310)
- the compound binds to and results in increased activity of ESR1.L protein (PMID 33049310)
- the compound binds to and results in increased activity of ESR2.L protein (PMID 33049310)

Compound: Methyl Parathion (MeSH D008743)
